Curated chemical-gene interactions, Comparative Toxicogenomics Database
Organism: Homo sapiens

The compound results in increased expression of mRNA:
- TNFRSF11B (PMID 18264100)

The compound results in decreased expression of mRNA:
- TNFSF11 (PMID 18264100)

Compound: ozagrel (MeSH C034364)
